2',5'-dideoxyadenosine
Rattus norvegicus, Comparative Toxicogenomics Database, MeSH C021008

Interactions in context:
- 2',5'-dideoxyadenosine inhibits the reaction [Colforsin results in increased secretion of GAST protein] (PMID 19208342)
- 2',5'-dideoxyadenosine inhibits the reaction [epibatidine results in increased expression of TH mRNA] (PMID 15588622)

Effects on cell and tissue processes:
- 2',5'-dideoxyadenosine inhibits the reaction [Morphine results in increased apoptotic process], in Posterior Horn Cells (PMID 16102899)
- 2',5'-dideoxyadenosine inhibits the reaction [[Colforsin affects cAMP metabolic process] which results in increased abundance of Cyclic AMP], in Myoblasts, Cardiac, Cell Line (PMID 35901927)
